DSBDOXI-MONOMER (cpd29207) in ModelSEED biochemistry

Formed in:
- DSBD-MONOMER + DSBGOXI-MONOMER <=> DSBDOXI-MONOMER + DSBG-MONOMER (rxn27837)
- DSBCOX-MONOMER + DSBD-MONOMER <=> DSBC-MONOMER + DSBDOXI-MONOMER (rxn27838)